Ccdc62 (MGI:MGI:2684996)
Organism: Mus musculus
Type: Gene Ontology causal activity model

Annotated activities:
- Ccdc62 acts causally upstream of or within blastocyst hatching [PMID 27869233]